EC 3.4.24.3: microbial collagenase (BRENDA) (part 6 of 7)
Reaction: Digestion of native collagen in the triple helical region at -/-Gly bonds. With synthetic peptides, a preference is shown for Gly at P3 and P1', Pro and Ala at P2 and P2', and hydroxyproline, Ala or Arg at P3'

Variants:
- addition of an N-terminal His-tag. The Michaelis-Menten constant of ColG and ColH increases by approximately 50% and 60%, respectively; Hathewaya histolytica [Eckhard 2009]
- addition of an N-terminal His-tag. The Michaelis-Menten constant of ColT increases by approximately 60%. Expression of a truncated construct Y53-A506 which stops shortly after the third zinc binding residue and consitstent with the prediction of a minimal catalytic domain. The construct shows no catalytic activity at all, despite containing all zinc binding residues including the catalytic glutamate that is supposed to act as general base; Clostridium tetani [Eckhard 2009]
- an activator deletion construct of ColG (Lys396-Lys1118) is fully active towards small peptidic substrates as is the full length ColG. However, this peptidase domain is completely inactive against collagen substrates. Furthermore, it is also shown that full collagenolytic activity is contained in the segment Tyr119-Gly790, the collagenase unit (or collagenase module) of ColG, comprising the activator and peptidase domains; Hathewaya histolytica [Duarte 2016]
- an activator-deletion construct, containing only the segment Lys396-Lys1118, shows 100% activity against small peptidic substrates as compared to the full-length ColG protease. The peptidase domain alone is completely inactive toward collagen substrates. Full collagenolytic activity is, however, contained in the segment Tyr119-Gly790, comprising the activator and peptidase domains; Hathewaya histolytica [Eckhard 2011]
- construction of fusion proteins between the collagen-binding domain (CBD) and polycystic kidney disease (PKD) domain of Clostridium histolyticum class II collagenase and basic fibroblast growth factor. Both fusion proteins bFGF-CBD and bFGF-PKD-CBD promote the in vitro proliferation of periosteal mesenchymal cells. Both bFGF-CBD and bFGF-PKD-CBD induce periosteal bone formation at higher rates than collagen sheet alone and bFGF. bFGF-PKD-CBD markedly enhances bone formation and has higher collagen-binding ability than bFGF-CBD in in vitro protein release assays; Hathewaya histolytica [Uchida 2017]
- development of a collagen-like polypeptide-based bone formation system consisting of poly(Pro-Hyp-Gly)10, which mimics the triple helical conformation of collagen, and basic fibroblast growth factor (bFGF) fused to the polycystic kidney disease (PKD) domain and collagen-binding domain (CBD) of Clostridium histolyticum collagenase. The synthetic construct structure is more thermostable (retains structure at up to 80°C) than the native pepsin-soluble bovine type I collagen (loses structure at 50°C). The combination of the collagen binding bFGF fusion protein (bFGF-PKD-CBD) with poly(Pro-Hyp-Gly)10 induces greater bone formation compared to bFGF alone in mice bone fracture models. Method evaluation, overview; Hathewaya histolytica [Sekiguchi 2016]
- generation of a fusion protein of class II collagenase (ColH) fused to basic fibroblast growth factor (recombinant human bFGF), a potent mitogen for mesenchymal cells that accelerates bone union and repair when applied locally at defect sites. The fusion protein markedly enhances bone formation when loaded onto collagen materials used for grafting (from porcine-derived insoluble type I collagen sheet). Also construction of collagen-binding domain (CBD) and polycystic kidney disease (PKD) domain of Clostridium histolyticum class II collagenase (ColH) fused to bFGF, the fusion protein demonstrates that the fusion protein markedly enhances bone formation when loaded onto collagen materials used for grafting. A fusion protein consisting of parathyroid hormone (PTH) and a CBD is shown to accelerate bone formation in an osteoporosis model more rapidly than treatment with a PTH-PKD-CBD fusion protein after systemic injection. Comparison of the biological properties of two collagen-binding forms of bFGF, bFGF-CBD and bFGF-PKD-CBD. Both fusion proteins promote the in vitro proliferation of periosteal mesenchymal cells, indicating that they have biological activity similar to that of native bFGF. In vivo periosteal bone formation assays in rat femurs showed that both bFGF-CBD and bFGF-PKD-CBD induced periosteal bone formation at higher rates than collagen sheet alone and bFGF. bFGF-PKD-CBD markedly enhances bone formation and has higher collagen-binding ability than bFGF-CBD in in vitro protein release assays; Hathewaya histolytica [Uchida 2015]
- D904A (mutant enzyme with increased MW in presence of Ca2+ and decreased MW in presence of 1 mM EGTA, determined by gel filtration); Hathewaya histolytica [Wilson 2003]
- D927A (mutant enzyme with increased MW in presence of Ca2+ and slightly decreased MW in presence of 1 mM EGTA, determined by gel filtration); Hathewaya histolytica [Wilson 2003]
- D930A (mutant enzyme with increased MW in presence of Ca2+ and slightly decreased MW in presence of 1 mM EGTA, determined by gel filtration); Hathewaya histolytica [Wilson 2003]
- E414Q (mutant enzyme with a with a lower level of hydrolytic activity against insoluble collagen compared to wild-type enzyme); Hathewaya histolytica [Matsushita 2001]
- E899A (mutant enzyme with increased MW in presence of Ca2+ and decreased MW in presence of 1 mM EGTA, determined by gel filtration); Hathewaya histolytica [Wilson 2003]
- E901A (mutant enzyme with increased MW in presence of Ca2+ and decreased MW in presence of 1 mM EGTA, determined by gel filtration); Hathewaya histolytica [Wilson 2003]
- G426V (isoform ColH, complete loss of enzymatic activity); Hathewaya histolytica [Eckhard 2009]
- N903A (mutant enzyme with increased MW in presence of Ca2+ and slightly increased MW in presence of 1 mM EGTA, determined by gel filtration); Hathewaya histolytica [Wilson 2003]
- Q972A (mutant enzyme with slightly decreased MW in presence of Ca2+); Hathewaya histolytica [Wilson 2003]
- S906A (mutant enzyme with slightly decreased MW in presence of Ca2+); Hathewaya histolytica [Wilson 2003]
- S906F (mutant enzyme with slightly decreased MW in presence of Ca2+ ad slightly increased MW in presence of 1 mM EGTA, determined by gel filtration); Hathewaya histolytica [Wilson 2003]

Subunits:
- ? * 75000, SDS-PAGE; Streptomyces sp. [Chakraborty 1986]
- ? * 76000, C3, SDS-PAGE; Hathewaya histolytica [Sugasawara 1984]
- ? * 92000, C2, SDS-PAGE; Hathewaya histolytica [Sugasawara 1984]
- ? * 96000, C1, SDS-PAGE; Hathewaya histolytica [Sugasawara 1984]
- Clostridium histolyticum class II collagenase (ColH) contains two polycystic kidney disease (PKD) domains and one collagenbinding domain (CBD), which are necessary for the catalytic activity and collagen-binding affinity of this enzyme; Hathewaya histolytica [Sekiguchi 2016]
- ColG possesses a single PKD-like domain and a duplicated CBD domain in addition to the catalytic domain, comprising residues Tyr119-Ala790; Hathewaya histolytica [Eckhard 2008]
- enzyme domain structure, overview; Bacillus cereus [Duarte 2016]
- enzyme domain structure, overview. Enzyme ColA possesses segments S1, S2, S3a, and S3b. In ColA, S3 is composed by a tandem repeated structure (S3a and S3b) that enhances binding to collagen, this is characteristic of class I collagenases; Clostridium perfringens [Duarte 2016]
- enzyme domain structure, overview. Enzyme ColH possesses segments S1, S2a, S2b, and S3; Hathewaya histolytica [Duarte 2016]
- enzyme domain structure, overview. In ColG, S3 is composed by a tandem repeated structure (S3a and S3b) that enhances binding to collagen, this is characteristic of class I collagenases. ColG functional domains: (i) the CBD(s) that locate and anchor the enzyme to collagen by specifically recognizing their triplehelical conformation. ColG CBDs promote interaction with fibrils, not with individual triple helices; (ii) the PKD-like domain(s) swell and prepare the substrate without triple helix unwinding; and (iii) the collagenase unit degrades the prepared collagen molecules, digesting them from microfibrils of 35A diameter downwards; Hathewaya histolytica [Duarte 2016]
- enzyme domain structure, overview. In peptidases from subfamily type M09.004, the PKD-like domain and the bacterial PPC are absent, resulting in lower molecular mass enzymes; Vibrio mimicus, Vibrio cholerae serotype O1, Vibrio parahaemolyticus RIMD 2210633 [Duarte 2016]
- enzyme domain structure, overview. M09.001 enzymes exhibit a peptidase M9N domain, a peptidase M9 domain, a PKD-like domain and/or a bacterial pre-peptidase C-terminal domain (PPC); Vibrio alginolyticus, Vibrio parahaemolyticus [Duarte 2016]
- enzyme exists in two isoforms differing in the presence of one or two collagen-binding domains of 12 amino acids, respectively; Hathewaya histolytica [Breite 2011]
- isoform ColG consists of a collagenase module s1, polycystic kidney disease-like (PKD-like) domain s2 and collagen-binding domains s3a and s3b; Hathewaya histolytica [Bauer 2015]
- isoform ColH consists of a collagenase module s1, polycystic kidney disease-like (PKD-like) domains s2a and s2b and collagen-binding domain s3; Hathewaya histolytica [Bauer 2015]
- the S1 domain is the catalytic segment containing the sequence HEXXH, a group of amino acids that constitute the catalytic center. S2 is one extra domain, and segments S3a and S3b work together forming a union. Enzyme domain structure, overview; Hathewaya histolytica [Rafael 2016]
- the enzyme consists of a signal sequence for secretion, a prosequence for maturation, a catalytic region, 14 direct repeats of 20 amino acids at the C terminus, and a region with unknown function intervening between the catalytic region and the numerous repeats; Geobacillus sp. [Itoi 2006]
- x * 113866, mass spectrometry, full length enzyme containing two collagen-binding domains; Hathewaya histolytica [Breite 2011]
- x * 35000, SDS-PAGE; Vibrio vulnificus [Kang 2005]
- * 110000, delta, SDS-PAGE; Hathewaya histolytica [Soru 1970]
- * 115000, beta, SDS-PAGE; Hathewaya histolytica [Soru 1970]
- * 125000, zeta, SDS-PAGE; Hathewaya histolytica [Soru 1970]
- * 68000, alpha, SDS-PAGE; Hathewaya histolytica [Soru 1970]
- * 79000, gamma, SDS-PAGE; Hathewaya histolytica [Soru 1970]
- monomer (1 * 114000, calculated); Hathewaya histolytica [Ohbayashi 2012]
- monomer (1 * 64000, SDS-PAGE); Vibrio parahaemolyticus [Yu 1999]
- monomer (1 * 72000, IIIb, SDS-PAGE); Hathewaya histolytica [Lwebuga-Mukasa 1976]
- monomer (1 * 75000, no dissociation into subunits after lithium chloride treatment, SDS-PAGE); Streptomyces sp. [Chakraborty 1986]
- monomer (1 * 81000, I, II, IIIa, SDS-PAGE); Hathewaya histolytica [Lwebuga-Mukasa 1976]
- tetramer (x * 24000 + x * 28000, SDS-PAGE after denaturation with SDS and beta-mercaptoethanol); Vibrio sp. [Merkel 1978]

Molecular weight:
- MW of various C-terminal segments; Hathewaya histolytica [Matsushita 2001]
- 100000 Da (SDS-PAGE); Streptomyces sp. [Endo 1987]
- 100000 Da (gel filtration); Hathewaya histolytica [Kono 1968]
- 100000 gamma, SDS-PAGE; Hathewaya histolytica [Soru 1970]
- 105000 Da (gel filtration); Vibrio sp. [Merkel 1978]
- 110000 ? * 110000, delta, SDS-PAGE; Hathewaya histolytica [Soru 1970]
- 110000 Da (A1, gel filtration); Vibrio alginolyticus [Tong 1986]
- 112000 Da (ultracentrifugation); Hathewaya histolytica [Mandl 1964]
- 112021 Da (sequence calculation, mature enzyme); Hathewaya histolytica [Rafael 2016]
- 113000 Da (mass spectrometry); Hathewaya histolytica [Jung 1996]
- 113866 Da (x * 113866, mass spectrometry, full length enzyme containing two collagen-binding domains); Hathewaya histolytica [Breite 2011]
- 113897 Da (sequence calculation, mature enzyme); Hathewaya histolytica [Rafael 2016]
- 114000 Da (1 * 114000, calculated); Hathewaya histolytica [Ohbayashi 2012]
- 114200 Da (mutant enzyme E414Q, MALDI-TOF mass spectrometry); Hathewaya histolytica [Matsushita 2001]
- 114200 Da (wild-type enzyme, MALDI-TOF mass spectrometry); Hathewaya histolytica [Matsushita 2001]
- 11470 Da (mutant enzyme S906F in presence of 1 mM Ca2+, gel filtration); Hathewaya histolytica [Wilson 2003]
- 115000 ? * 115000, beta, SDS-PAGE; Hathewaya histolytica [Soru 1970]
- 116375 Da (sequence calculation, immature enzyme); Hathewaya histolytica [Rafael 2016]
- 11750 Da (mutant enzyme S906A in presence of 1 mM Ca2+, gel filtration); Hathewaya histolytica [Wilson 2003]
- 11810 Da (mutant enzyme Q972A in presence of 1 mM Ca2+, gel filtration); Hathewaya histolytica [Wilson 2003]
- 119000 Da (gel filtration, presence of EGTA); Hathewaya histolytica [Ohbayashi 2012]
- 11910 Da (mutant enzyme V973A in presence of 1 mM Ca2+, gel filtration); Hathewaya histolytica [Wilson 2003]
- 11920 Da (wild-type enzyme in presence of 1 mM Ca2+, gel filtration); Hathewaya histolytica [Wilson 2003]
- 120000 Da; Clostridium perfringens [Duarte 2016]
- 120000 gel filtration; Hathewaya histolytica [Soru 1970]
- 125000 ? * 125000, zeta, SDS-PAGE; Hathewaya histolytica [Soru 1970]
- 126239 Da (type beta bond, sequence calculation, immature enzyme); Hathewaya histolytica [Rafael 2016]
- 13720 Da (mutant enzyme E901A in presence of 1 mM Ca2+, gel filtration); Hathewaya histolytica [Wilson 2003]
- 13750 Da (mutant enzyme D904A in presence of 1 mM Ca2+, gel filtration); Hathewaya histolytica [Wilson 2003]
- 14390 Da (mutant enzyme E899A in presence of 1 mM Ca2+, gel filtration); Hathewaya histolytica [Wilson 2003]
- 147200 Da (gel filtration); Hathewaya histolytica [Soru 1972]
- 15370 Da (mutant enzyme D930A in presence of 1 mM Ca2+, gel filtration); Hathewaya histolytica [Wilson 2003]
- 15420 Da (mutant enzyme D930A in presence of 1 mM EDTA, gel filtration); Hathewaya histolytica [Wilson 2003]
- 15730 Da (mutant enzyme N903A in presence of 1 mM Ca2+, gel filtration); Hathewaya histolytica [Wilson 2003]
- 15790 Da (mutant enzyme D927A in presence of 1 mM Ca2+, gel filtration); Hathewaya histolytica [Wilson 2003]
- 15890 Da (mutant enzyme E899A in presence of 1 mM EDTA, gel filtration); Hathewaya histolytica [Wilson 2003]
- 16160 Da (mutant enzyme D904A in presence of 1 mM EDTA, gel filtration); Hathewaya histolytica [Wilson 2003]
- 16190 Da (mutant enzyme D927A in presence of 1 mM EDTA, gel filtration); Hathewaya histolytica [Wilson 2003]
- 16410 Da (mutant enzyme S906A in presence of 1 mM EDTA, gel filtration); Hathewaya histolytica [Wilson 2003]
- 16430 Da (wild-type enzyme in presence of 1 mM EGTA, gel filtration); Hathewaya histolytica [Wilson 2003]
- 16470 Da (mutant enzyme Q972A in presence of 1 mM EDTA, gel filtration); Hathewaya histolytica [Wilson 2003]
- 16510 Da (mutant enzyme V973A in presence of 1 mM EDTA, gel filtration); Hathewaya histolytica [Wilson 2003]
- 16530 Da (mutant enzyme N903A in presence of 1 mM EDTA, gel filtration); Hathewaya histolytica [Wilson 2003]
- 16650 Da (mutant enzyme S906F in presence of 1 mM EDTA, gel filtration); Hathewaya histolytica [Wilson 2003]
- 24000 Da (x * 24000 + x * 28000, SDS-PAGE after denaturation with SDS and beta-mercaptoethanol); Vibrio sp. [Merkel 1978]
- 28000 Da (x * 24000 + x * 28000, SDS-PAGE after denaturation with SDS and beta-mercaptoethanol); Vibrio sp. [Merkel 1978]
- 35000 Da (x * 35000, SDS-PAGE); Vibrio vulnificus [Kang 2005]
- 62000 Da (gel filtration); Vibrio parahaemolyticus [Yu 1999]
- 64000 Da (1 * 64000, SDS-PAGE); Vibrio parahaemolyticus [Yu 1999]
- 68000 ? * 68000, alpha, SDS-PAGE; Hathewaya histolytica [Soru 1970]
- 70000 gel filtration; Hathewaya histolytica [Emoed 1981]
- 72000 Da (1 * 72000, IIIb, SDS-PAGE); Hathewaya histolytica [Lwebuga-Mukasa 1976]
- 74000 Da (gel filtration); Pseudoalteromonas mariniglutinosa [Hanada 1973]
- 75000 Da (1 * 75000, no dissociation into subunits after lithium chloride treatment, SDS-PAGE); Streptomyces sp. [Chakraborty 1986]
- 75000 Da (? * 75000, SDS-PAGE); Streptomyces sp. [Chakraborty 1986]
- 76000 Da (? * 76000, C3, SDS-PAGE); Hathewaya histolytica [Sugasawara 1984]
- 79000 ? * 79000, gamma, SDS-PAGE; Hathewaya histolytica [Soru 1970]
- 81000 Da (1 * 81000, I, II, IIIa, SDS-PAGE); Hathewaya histolytica [Lwebuga-Mukasa 1976]
- 82000 Da (gel filtration); Hathewaya histolytica [Ohbayashi 2012]
- 90000 Da (A2, gel filtration); Vibrio alginolyticus [Tong 1986]
- 92000 Da (? * 92000, C2, SDS-PAGE); Hathewaya histolytica [Sugasawara 1984]
- 96000 Da (? * 96000, C1, SDS-PAGE); Hathewaya histolytica [Sugasawara 1984]

pH optimum:
- 6.3-8.8; Hathewaya histolytica [Soru 1972]
- 6.5-8.8; Pseudomonas aeruginosa, Mycobacterium tuberculosis, Clostridium perfringens, Clostridium capitorale, Clostridium welchii, Hathewaya histolytica [Appel 1974]
- 6.8-7.3; Prevotella melaninogenica [Gibbons 1961]
- 7; Hathewaya histolytica [Mandl 1964]
- 7 (assay at); Hathewaya histolytica [Toledano 2007, Velmurugan 2015]
- 7-8.6; Pseudoalteromonas mariniglutinosa [Hanada 1973]
- 7.5; Vibrio parahaemolyticus, Vibrio vulnificus [Yu 1999, Kang 2005]
- 7.5 (assay at); Geobacillus sp., Hathewaya histolytica [Itoi 2006, Metzmacher 2007, Watanabe-Nakayama 2016]
- 7.6; Vibrio sp. [Merkel 1978]
- 8-9; Streptomyces sp. [Endo 1987]

pH range:
- 4.2-10.2 (pH 10.2: about 85% of activity maximum); Pseudoalteromonas mariniglutinosa [Hanada 1973]
- 4.2-10.2 (pH 4.2: about 20% of activity maximum); Pseudoalteromonas mariniglutinosa [Hanada 1973]
- 5-11 (pH 11: about 35% of activity maximum); Hathewaya histolytica [Mandl 1964]
- 5-11 (pH 5: about 35% of activity maximum); Hathewaya histolytica [Mandl 1964]
- 5.5-8.5 (pH 5.5: about 40% of activity maximum); Prevotella melaninogenica [Gibbons 1961]
- 5.5-8.5 (pH 8.5: about 20% of activity maximum); Prevotella melaninogenica [Gibbons 1961]

Temperature optimum:
- 25 °C (assay at); Hathewaya histolytica [Watanabe-Nakayama 2016]
- 35 °C; Vibrio vulnificus [Kang 2005]
- 35-40 °C; Streptomyces sp. [Endo 1987]
- 37 °C; Vibrio sp. [Merkel 1978]
- 37 °C (assay at); Hathewaya histolytica [Toledano 2007, Metzmacher 2007, Velmurugan 2015]
- 38 °C; Pseudoalteromonas mariniglutinosa [Hanada 1973]
- 40 °C; Vibrio parahaemolyticus [Yu 1999]

pH stability:
- 4.4-7.4 (4°C, 24 h); Vibrio sp. [Merkel 1978]
- 6.8-8; Vibrio vulnificus [Kang 2005]
- 7.2-8.7 (unstable outside the range); Pseudoalteromonas mariniglutinosa [Hanada 1973]

Thermal stability:
- 20-35 °C; Vibrio vulnificus [Kang 2005]
- 30 °C (20 h, pH 7-8); Streptomyces sp. [Endo 1987]
- 40 °C (3 h, Ca2+ added); Hathewaya histolytica [Soru 1972]
- 49 °C (melting point, presence of EGTA. Addition of excess Ca2+ restores melting point to 54°C); Hathewaya histolytica [Ohbayashi 2012]
- 50 °C (2 h, Ca2+ added); Hathewaya histolytica [Soru 1972]
- 54 °C (melting point); Hathewaya histolytica [Ohbayashi 2012]
- 55 °C (30 min, 40% loss of activity); Pseudoalteromonas mariniglutinosa [Hanada 1973]
- 60 °C (10 min, 65% loss of activity); Prevotella melaninogenica [Gibbons 1961]
- 60 °C (30 min, complete inactivation); Pseudoalteromonas mariniglutinosa [Hanada 1973]
- 60 °C (5 min, complete inactivation); Hathewaya histolytica [Soru 1972]
- 70.2 °C (melting temperature of domain s3, presence of EDTA); Hathewaya histolytica [Bauer 2013]
- 94.1 °C (melting temperature of domain s3, presence of Ca2+); Hathewaya histolytica [Bauer 2013]

Stability:
- Ca2+ stabilizes; Hathewaya histolytica, Pseudoalteromonas mariniglutinosa [Mandl 1964, Soru 1972, Hanada 1973]

Storage:
- -20°C; Hathewaya histolytica [Bicsak 1985]
- -20°C, lyophilized enzyme: 5 years, solutions: several months; Hathewaya histolytica [Peterkofsky 1982]
- 37°C, loss of 10% activity after 24 h and of 30% after 48 h, crude commercial preparation, overview; Hathewaya histolytica [Metzmacher 2007]
- 4°C, 24 h, pH 4.4-7.4; Vibrio sp. [Merkel 1978]
- 4°C, 24 h, plus 10 mM cysteine; Prevotella melaninogenica [Gibbons 1961]

Crystal structure:
- apo-enzyme, free enzyme and in complex with inhibitor isoamyl-phosphonyl-Gly-Pro-Ala, to 2.55 A, 2.8 A and 3.25 A resolution. Structure shows a distinct segmentation of the N-terminal collagenase module, residues Tyr119-Gly790, forming a saddle-shaped two-domain architecture. The smaller N-terminal saddle flap serves as an activator domain, residues Tyr119-Asp388, and comprises an array of 12 parallel alpha-helices. The catalytic subdomain, residues Asp398-Gln669, adopts a thermolysin-like peptidase fold of mixed alpha and beta type. Leu517-Leu534 form the central helix of the fold and contain the Zn2+-binding 523-HEXXH-527 motif; Hathewaya histolytica [Eckhard 2011]
- crystal structure determination and analysis; Hathewaya histolytica [Duarte 2016]
- crystal structure of ColG collagen-binding domain s3b, to 2.0 A resolution. All but one residue, whose side chain chelates with Ca2+, are conserved; Hathewaya histolytica [Bauer 2013]
- crystal structures of ColH collagen-binding domain, to 2.0 A resolution. All but one residue, whose side chain chelates with Ca2+, are conserved. The dual Ca2+ binding site in s3 is completed by an unconserved aspartate. Domain s3 gains thermal stability, comparable to domain s3b of isoform ColG, by binding to Ca2+. holo s3 is also stabilized against chemical denaturants urea and guanidine HCl. The general shape of the binding pocket is retained by altered loop structures and side chain positions. Domain s3 also binds asymmetrically to minicollagen; Hathewaya histolytica [Bauer 2013]
- crystal structures of the collagenase unit of ColG in the presence and absence of the peptidic inhibitor isoamylphosphonyl-Gly-Pro-Ala bound to the active site. Comparison of isoforms ColH, ColT and ColG reveals differences in domain breathing motions and regulatory elements. Calcium and zinc are required for full peptidolytic activity; Hathewaya histolytica [Eckhard 2013]
- crystal structures of the peptidase domains of ColH in the presence and absence of the peptidic inhibitor isoamylphosphonyl-Gly-Pro-Ala bound to the active site. In the unliganded ColH structure, the quaternary subdomain dynamics is modulated by an aspartate switch motion that binds to the catalytic zinc. One calcium binding site is in proximity to the catalytic zinc. Both ions are required for full activity. Loops close to the active site serve as characteristic substrate selectivity filter. Comparison of isoforms ColH, ColT and ColG reveals differences in domain breathing motions and regulatory elements. Calcium and zinc are required for full peptidolytic activity; Hathewaya histolytica [Eckhard 2013]
- crystal structures of the peptidase domains of ColT in the presence and absence of the peptidic inhibitor isoamylphosphonyl-Gly-Pro-Ala bound to the active site. Comparison of isoforms ColH, ColT and ColG reveals differences in domain breathing motions and regulatory elements. Calcium and zinc are required for full peptidolytic activity; Clostridium tetani [Eckhard 2013]
- hanging drop vapor diffusion method, structure of the collagen-binding domain with an N-terminal domain linker from class I collagenase, determined at 1.0 A resolution in the absence of Ca2+ and at 1.65 A resolution in the presence of calcium; Hathewaya histolytica [Wilson 2003]
- purified recombinant His-tagged catalytic domain of collagenase G, sitting drop vapour diffusion method, 10 mg/ml protein in 25 mM Tris, pH 7.5, and 50 mM NaCl, mixed with reservoir solution containing 0.12 M sodium citrate and 23% v/v PEG 3350 at 20°C, 10 days, X-ray diffraction structure determination and anaylsis at 2.75 A resolution; Hathewaya histolytica [Eckhard 2008]
- X-ray crystal structures of Ca2+-bound domain apo s2 to 1.4 A and 1.6 A resolution. ColG-derived domains lack surface aromatic residues, suggesting that the domain is less directly involved in interactions with collagen than that in isoform ColH. The domains are extremely stable in the presence of physiological concentrations of Ca2+; Hathewaya histolytica [Bauer 2015]
- X-ray crystal structures of Ca2+-bound domains holo s2b to 1.4 A resolution, and holo s2a to 1.9 A resolution, as well as of Ca2+-free apo s2a to 1.8 A resolution. ColH-derived domains exhibit exposed aromatic residues and are found in M9B collagenases with a single collagen-binding domain. The domains are extremely stable in the presence of physiological concentrations of Ca2+; Hathewaya histolytica [Bauer 2015]

References:
[Appel 1974] Appel, W. Kollagenasen (1974), Methods Enzym. Anal. , 3rd Ed. (Bergmeyer, H. U. , ed. ), 1, 1098-1104.
[Peterkofsky 1982] Peterkofsky, B. Bacterial collagenases (1982), Methods Enzymol., 82, 453-471.
[Kono 1968] Kono, T. Purification and partial characterization of collagenolytic enzymes from Clostridium histolyticum (1968), Biochemistry, 7, 1106-1114.
[Bicsak 1985] Bicsak, T.A.; Harper, E. Purification of nonspecific protease-free collagenase from Clostridium histolyticum (1985), Anal. Biochem., 145, 286-291.
[Mandl 1964] Mandl, I.; Keller, S.; Manahan, J. Multiplicity of Clostridium histolyticum collagenases (1964), Biochemistry, 3, 1737-1741.
[Sugasawara 1984] Sugasawara, R.; Harper, E. Purification and characterization of three forms of collagenase from Clostridium histolyticum (1984), Biochemistry, 23, 5175-5181.
[Soru 1972] Soru, E.; Zaharia, O. Clostridium histolyticum collagenase. II. Partial characterization (1972), Enzymologia, 43, 45-55.
[Soru 1970] Soru, E.; Zaharia, O.; Szabados, J.; Rudescu, K.; Bittner, J.; Ficiu, S.; Enzymologia 39, 33-48 (1970) Purification by molecular sieve chromatography on polyacrylamide Bio Gel P-300 of Clostridium histolyticum collagenase
[Emoed 1981] Emoed, I.; Tong, N.T.; Keil, B. Chemical characterization of the homogeneous collagenase from Clostridium histolyticum (1981), Biochim. Biophys. Acta, 659, 283-291.
[Lwebuga-Mukasa 1976] Lwebuga-Mukasa, J.S.; Harper, E.; Taylor, P. Collagenase enzymes from Clostridium: characterization of individual enzymes (1976), Biochemistry, 15, 4736-4741.
[Hanada 1973] Hanada, K.; Mizutani, T.; Yamagishi, M.; Tsuji, H.; Misaki, T.; Sawada, J. The isolation of collagenase and its enzymological and physico-chemical proterties (1973), Agric. Biol. Chem., 37, 1771-1781.
[Gibbons 1961] Gibbons, R.J.; MacDonald, J.B. Degradation of collagenous substrates by Bacteroides melaninogenicus (1961), J. Bacteriol., 81, 614-621.
[Merkel 1978] Merkel, J.R.; Dreisbach, J.H. Purification and characterization of a marine bacterial collagenase (1978), Biochemistry, 17, 2857-2863.
[Chakraborty 1986] Chakraborty, R.; Chandra, A.L. Purification and characterization of a streptomycete collagenase (1986), J. Appl. Bacteriol., 61, 331-337.
[Endo 1987] Endo, A.; Murakawa, S.; Shimizu, H.; Shiraishi, Y. Purification and properties of collagenase from a Streptomyces species (1987), J. Biochem., 102, 163-170.
[Yu 1999] Yu, M.S.; Lee, C.Y. Expression and characterization of the prtV gene encoding a collagenase from Vibrio parahaemolyticus in Escherichia coli (1999), Microbiology, 145, 143-150.
[Jung 1996] Jung, C.M.; Matsushita, O.; Katayama, S.; Minami, J.; Ohhira, I.; Okabe, A. Expression of the colH gene encoding Clostridium histolyticum collagenase in Bacillus subtilis and its application to enzyme purification (1996), Microbiol. Immunol., 40, 923-929.
[Tong 1986] Tong, N.T.; Tsugita, A.; Keil-Dlouha, V. Purification and characterization of two high-molecular-mass forms of Achromobacter collagenase (1986), Biochim. Biophys. Acta, 874, 296-304.
[Wilson 2003] Wilson, J.J.; Matsushita, O.; Okabe, A.; Sakon, J. A bacterial collagen-binding domain with novel calcium-binding motif controls domain orientation (2003), EMBO J., 22, 1743-1752.
[Matsushita 2001] Matsushita, O.; Koide, T.; Kobayashi, R.; Nagata, K.; Okabe, A. Substrate recognition by the collagen-binding domain of Clostridium histolyticum class I collagenase (2001), J. Biol. Chem., 276, 8761-8770.
[Kang 2005] Kang, S.; Jang, Y.; Choi, Y.; Kong, J. Purification and properties of a collagenolytic protease produced by marine bacterium Vibrio vulnificus CYK279H (2005), Biotechnol. Bioprocess Eng., 10, 593-598.
[Eckhard 2008] Eckhard, U.; Nuess, D.; Ducka, P.; Schoenauer, E.; Brandstetter, H. Crystallization and preliminary X-ray characterization of the catalytic domain of collagenase G from Clostridium histolyticum (2008), Acta Crystallogr. Sect. F, 64, 419-421.
[Itoi 2006] Itoi, Y.; Horinaka, M.; Tsujimoto, Y.; Matsui, H.; Watanabe, K. Characteristic features in the structure and collagen-binding ability of a thermophilic collagenolytic protease from the thermophile Geobacillus collagenovorans MO-1 (2006), J. Bacteriol., 188, 6572-6579.
[Toledano 2007] Toledano, M.; Osorio, R.; Osorio, E.; Aguilera, F.S.; Yamauti, M.; Pashley, D.H.; Tay, F. Effect of bacterial collagenase on resin-dentin bonds degradation (2007), J. Mater. Sci. Mater. Med., 18, 2355-2361.
[Metzmacher 2007] Metzmacher, I.; Ruth, P.; Abel, M.; Friess, W. In vitro binding of matrix metalloproteinase-2 (MMP-2), MMP-9, and bacterial collagenase on collagenous wound dressings (2007), Wound Repair Regen., 15, 549-555.
[Eckhard 2009] Eckhard, U.; Schoenauer, E.; Ducka, P.; Briza, P.; Nuess, D.; Brandstetter, H. Biochemical characterization of the catalytic domains of three different clostridial collagenases (2009), Biol. Chem., 390, 11-18.
[Eckhard 2011] Eckhard, U.; Schoenauer, E.; Nuess, D.; Brandstetter, H. Structure of collagenase G reveals a chew-and-digest mechanism of bacterial collagenolysis (2011), Nat. Struct. Mol. Biol., 18, 1109-1114.
[Breite 2011] Breite, A.G.; McCarthy, R.C.; Dwulet, F.E. Characterization and functional assessment of Clostridium histolyticum class I (C1) collagenases and the synergistic degradation of native collagen in enzyme mixtures containing class II (C2) collagenase (2011), Transplant. Proc., 43, 3171-3175.
[Bauer 2015] Bauer, R.; Janowska, K.; Taylor, K.; Jordan, B.; Gann, S.; Janowski, T.; Latimer, E.C.; Matsushita, O.; Sakon, J. Structures of three polycystic kidney disease-like domains from Clostridium histolyticum collagenases ColG and ColH (2015), Acta Crystallogr. Sect. D, 71, 565-577.
[Ohbayashi 2012] Ohbayashi, N.; Yamagata, N.; Goto, M.; Watanabe, K.; Yamagata, Y.; Murayama, K. Enhancement of the structural stability of full-length clostridial collagenase by calcium ions (2012), Appl. Environ. Microbiol., 78, 5839-5844.
[Bauer 2013] Bauer, R.; Wilson, J.J.; Philominathan, S.T.; Davis, D.; Matsushita, O.; Sakon, J. Structural comparison of ColH and ColG collagen-binding domains from Clostridium histolyticum (2013), J. Bacteriol., 195, 318-327.
[Eckhard 2013] Eckhard, U.; Schoenauer, E.; Brandstetter, H. Structural basis for activity regulation and substrate preference of clostridial collagenases G, H, and T (2013), J. Biol. Chem., 288, 20184-20194.
[Uchida 2017] Uchida, K.; Matsushita, O.; Nishi, N.; Inoue, G.; Horikawa, K.; Takaso, M. Enhancement of periosteal bone formation by basic fibroblast-derived growth factor containing polycystic kidney disease and collagen-binding domains from Clostridium histolyticum collagenase (2017), J. Tissue Eng. Regen. Med., 11, 1165-1172.
[Duarte 2016] Duarte, A.; Correia, A.; Esteves, A. Bacterial collagenases - a review (2016), Crit. Rev. Microbiol., 42, 106-126 .
[Rafael 2016] Rafael, S.; Diego, G.; Javier, C. Mechanism of action of collagenase clostridium histolyticum for clinical application (2016), Eur. J. Clin. Pharmacol., 18, 263-272 .
[Sekiguchi 2016] Sekiguchi, H.; Uchida, K.; Inoue, G.; Matsushita, O.; Saito, W.; Aikawa, J.; Tanaka, K.; Fujimaki, H.; Miyagi, M.; Takaso, M. Acceleration of bone formation during fracture healing by poly(pro-hyp-gly)10 and basic fibroblast growth factor containing polycystic kidney disease and collagen-binding domains from Clostridium histolyticum collagenase (2016), J. Biomed. Mater. Res. A, 104, 1372-1378 .
[Uchida 2015] Uchida, K.; Matsushita, O.; Nishi, N.; Inoue, G.; Horikawa, K.; Takaso, M. Enhancement of periosteal bone formation by basic fibroblast-derived growth factor containing polycystic kidney disease and collagen-binding domains from Clostridium histolyticum collagenase (2015), J. Tissue Eng. Regen. Med., 11, 1165-1172 .
[Velmurugan 2015] Velmurugan, P.; Jonnalagadda, R.R.; Nair, B.U. Engineering D-amino acid containing collagen like peptide at the cleavage site of Clostridium histolyticum collagenase for its inhibition (2015), PLoS ONE, 10, e0124398 .
[Watanabe-Nakayama 2016] Watanabe-Nakayama, T.; Itami, M.; Kodera, N.; Ando, T.; Konno, H. High-speed atomic force microscopy reveals strongly polarized movement of clostridial collagenase along collagen fibrils (2016), Sci. Rep., 6, 28975 .